MNXR193910: reaction in the MetaNetX namespace

Reaction: 2 4,6-pyruvoyl-beta-D-Glc-(1->3)-6-O-succinoyl-beta-D-Glc-(1->3)-beta-D-Glc-(1->6)-beta-D-Glc-(1->6)-beta-D-Glc-(1->4)-6-O-acetyl-beta-D-Glc-(1->4)-beta-D-Glc-(1->3)-alpha-D-Gal-PP-Und (MNXM1132313) = succinoglycan dimer (MNXM1132923) + di-trans,octa-cis-undecaprenyl diphosphate (MNXM1364683) + H(+) (MNXM1)
Mass and charge balanced.
Compounds:
- 4,6-pyruvoyl-beta-D-Glc-(1->3)-6-O-succinoyl-beta-D-Glc-(1->3)-beta-D-Glc-(1->6)-beta-D-Glc-(1->6)-beta-D-Glc-(1->4)-6-O-acetyl-beta-D-Glc-(1->4)-beta-D-Glc-(1->3)-alpha-D-Gal-PP-Und (MNXM1132313; metacycM:CPD-23233), C112H176O53P2, charge -4, SMILES C/C=C(/C)CC/C=C(/C)CC/C=C(/C)CC/C=C(/C)CC/C=C(/C)CC/C=C(/C)CC/C=C(/C)CC/C=C(/C)CC/C=C(\C)CC/C=C(\C)CC/C=C(\C)COP(=O)([O-])OP(=O)([O-])O[C@H]1O[C@H](CO)[C@H](O)[C@H](O[C@@H]2O[C@H](CO)[C@@H](O[C@@H]3O[C@H](COC(C)=O)[C@@H](O[C@@H]4O[C@H](CO[C@@H]5O[C@H](CO[C@@H]6O[C@H](CO)[C@@H](O)[C@H](O[C@@H]7O[C@H](COC(=O)CCC(=O)[O-])[C@@H](O)[C@H](O[C@@H]8O[C@@H]9CO[C@@](C)(C(=O)[O-])O[C@H]9[C@H](O)[C@H]8O)[C@H]7O)[C@H]6O)[C@@H](O)[C@H](O)[C@H]5O)[C@@H](O)[C@H](O)[C@H]4O)[C@H](O)[C@H]3O)[C@H](O)[C@H]2O)[C@H]1O
- succinoglycan dimer (MNXM1132923; metacycM:CPD-24452), C169H262O99P2, charge -6, SMILES C/C=C(/C)CC/C=C(/C)CC/C=C(/C)CC/C=C(/C)CC/C=C(/C)CC/C=C(/C)CC/C=C(/C)CC/C=C(/C)CC/C=C(\C)CC/C=C(\C)CC/C=C(\C)COP(=O)([O-])OP(=O)([O-])O[C@H]1O[C@H](CO)[C@H](O)[C@H](O[C@@H]2O[C@H](CO)[C@@H](O[C@@H]3O[C@H](COC(C)=O)[C@@H](O[C@@H]4O[C@H](CO[C@@H]5O[C@H](CO[C@@H]6O[C@H](CO)[C@@H](O)[C@H](O[C@@H]7O[C@H](COC(=O)CCC(=O)[O-])[C@@H](O)[C@H](O[C@@H]8O[C@@H]9CO[C@@](C)(C(=O)[O-])O[C@H]9[C@H](O)[C@H]8O)[C@H]7O)[C@H]6O)[C@@H](O)[C@H](O)[C@H]5O)[C@@H](O[C@@H]5O[C@H](CO)[C@H](O)[C@H](O[C@@H]6O[C@H](CO)[C@@H](O[C@@H]7O[C@H](COC(C)=O)[C@@H](O[C@@H]8O[C@H](CO[C@@H]9O[C@H](CO[C@@H]%10O[C@H](CO)[C@@H](O)[C@H](O[C@@H]%11O[C@H](COC(=O)CCC(=O)[O-])[C@@H](O)[C@H](O[C@@H]%12O[C@@H]%13CO[C@@](C)(C(=O)[O-])O[C@H]%13[C@H](O)[C@H]%12O)[C@H]%11O)[C@H]%10O)[C@@H](O)[C@H](O)[C@H]9O)[C@@H](O)[C@H](O)[C@H]8O)[C@H](O)[C@H]7O)[C@H](O)[C@H]6O)[C@H]5O)[C@H](O)[C@H]4O)[C@H](O)[C@H]3O)[C@H](O)[C@H]2O)[C@H]1O
- di-trans,octa-cis-undecaprenyl diphosphate (MNXM1364683; chebi:58405), C55H89O7P2, charge -3, SMILES CC(C)=CCC/C(C)=C/CC/C(C)=C/CC/C(C)=C\CC/C(C)=C\CC/C(C)=C\CC/C(C)=C\CC/C(C)=C\CC/C(C)=C\CC/C(C)=C\CC/C(C)=C\COP(=O)([O-])OP(=O)([O-])[O-]
- H(+) (MNXM1; mnx:PROTON), H, charge 1, SMILES [H+]
EC numbers: 2.4.99

The same reaction in each source database:
- MetaCyc RXN-22429: 2 4,6-pyruvoyl-beta-D-Glc-(1->3)-6-O-succinoyl-beta-D-Glc-(1->3)-beta-D-Glc-(1->6)-beta-D-Glc-(1->6)-beta-D-Glc-(1->4)-6-O-acetyl-beta-D-Glc-(1->4)-beta-D-Glc-(1->3)-alpha-D-Gal-PP-Und => succinoglycan dimer + di-trans,octa-cis-undecaprenyl diphosphate + H+
